Organism: Campylobacter lari (strain RM2100 / D67 / ATCC BAA-1060)

Sub-pathway: lipid IV(A) from (3R)-3-hydroxytetradecanoyl-[acyl-carrier-protein] and UDP-N-acetyl-alpha-D-glucosamine
Step 1 of 6: Acyl-[acyl-carrier-protein]--UDP-N-acetylglucosamine O-acyltransferase, gene lpxA (Cla_1399), UniProt B9KDS6, EC 2.3.1.129
  a (3R)-hydroxyacyl-[ACP] + UDP-N-acetyl-alpha-D-glucosamine = a UDP-3-O-[(3R)-3-hydroxyacyl]-N-acetyl-alpha-D-glucosamine + holo-[ACP] [RHEA:67812]
  Location: Cytoplasm
  Evidence for the pathway: by sequence model
Step 2 of 6: UDP-3-O-acyl-N-acetylglucosamine deacetylase, gene lpxC (Cla_0218), UniProt B9KEU6, EC 3.5.1.108
  a UDP-3-O-[(3R)-3-hydroxyacyl]-N-acetyl-alpha-D-glucosamine + H2O = a UDP-3-O-[(3R)-3-hydroxyacyl]-alpha-D-glucosamine + acetate [RHEA:67816]
  Cofactors: Zn(2+)
  Evidence for the pathway: by sequence model

Pathway: lipid IV(A) biosynthesis (glycolipid biosynthesis) in Campylobacter lari (strain RM2100 / D67 / ATCC BAA-1060).
